# ESRRG
Type: protein
Organism: Homo sapiens
Identifier: P62508
Protein name: Estrogen-related receptor gamma

Curated causal relations that act on it:
- NR0B2 (Nuclear receptor subfamily 0 group B member 2) represses the expression of ESRRG by transcriptional regulation (indirect).
  Evidence (PMID 11705994; Homo sapiens): The current study also demonstrates that shp inhibits err_ transactivation.